Reaction: sucrose + NDP = keto-D-fructose + an NDP-alpha-D-glucose
Not balanced or not checked.
Compounds:
- sucrose (MNXM1104180; chebi:17992), C12H22O11, charge 0, SMILES OC[C@H]1O[C@@](CO)(O[C@H]2O[C@H](CO)[C@@H](O)[C@H](O)[C@H]2O)[C@@H](O)[C@@H]1O
- NDP (MNXM735702; keggC:C00454), C5H11O10P2*, charge 0, SMILES [*][C@@H]1O[C@H](COP(=O)(O)OP(=O)(O)O)[C@@H](O)[C@H]1O
- keto-D-fructose (MNXM1363863; chebi:48095), C6H12O6, charge 0, SMILES O=C(CO)[C@@H](O)[C@H](O)[C@H](O)CO
- an NDP-alpha-D-glucose (MNXM741132; chebi:76533), C11H19O15P2*, charge -2, SMILES [*][C@@H]1O[C@H](COP(=O)([O-])OP(=O)([O-])O[C@H]2O[C@H](CO)[C@@H](O)[C@H](O)[C@H]2O)[C@@H](O)[C@H]1O

The same reaction in each source database:
- KEGG: NDP-glucose + D-Fructose <=> NDP + Sucrose

Names: NDP-glucose:D-fructose 2-alpha-D-glucosyltransferase; sucrose synthase
EC numbers: 2.4.1.13 (sucrose synthase)
Source identifiers: KEGG R07256
MetaNetX MNXR149838
